# CHRNB1
Organism: Homo sapiens
Protein name: Acetylcholine receptor subunit beta

Ligands in cell-cell communication lists:
1. SLURP1 (Secreted Ly-6/uPAR-related protein 1): listed by CellChatDB (via LIANA), CellChatDB v2, OmniPath ligrecextra; SLURP signalling; secreted signaling; KEGG: hsa04080
2. SLURP2 (Secreted Ly-6/uPAR domain-containing protein 2): listed by CellChatDB (via LIANA), CellChatDB v2, OmniPath ligrecextra; SLURP signalling; secreted signaling; KEGG: hsa04080
3. Acetylcholine: listed by MEBOCOST, MetaLinksDB; metabolite receptor; metabolite activation
4. Ach (made or released through CHAT+SLC18A3): listed by NeuronChatDB; Neurotransmitter